# Ccl21e
Organism: Mus musculus

Receptors in cell-cell communication lists:
Ackr4 (Atypical chemokine receptor 4): listed by CellChatDB v2; CCL signalling; secreted signaling; KEGG: mmu04060
Ccr7 (C-C chemokine receptor type 7): listed by CellChatDB v2; CCL signalling; secreted signaling; KEGG: mmu04060